SynGO synapse annotation of Cadm1
GO-CAM causal activity model. Organism: Mus musculus.
Rationale: This study used a transgenic mouse model to test roles of SynCAM 1 in synapse maintenance. Figs. 2A,B and 2F,G show that the overexpression of SynCAM 1 in excitatory neurons is sufficient to increase the number of excitatory synapses and of dendritic spines, a morphological correlate of excitatory synapses. The results in Fig. 5E demonstrate that this increase is lost when SynCAM 1 overexpression is turned off. The mEPSC recordings in Fig. 5C,D support a loss of functional excitatory synapses when SynCAM 1 overexpression is shut down. These results support an instructive role of SynCAM 1 first in the induction and then the maintenance of excitatory synapse, including postsynaptic sites.. Experimental description: - This study used transgenic and knock-out mouse models - Personal communication with author on the species of the over-expressed SynCAM1: "We used a SynCAM 1 I cloned from a mouse brain library"

Annotated activities:
1. activity of Cadm1 [PMID 21145003]
   part of: maintenance of postsynaptic specialization structure (occurs in Schaffer collateral - CA1 synapse) [PMID 21145003]
2. activity of Cadm1 [PMID 21145003]
   part of: maintenance of postsynaptic specialization structure (occurs in hippocampal formation) [PMID 21145003]

Gene products: Cadm1